EPHB4
Organism: Homo sapiens
Modification: phosphorylation
Protein name: Ephrin type-B receptor 4

Substrates and sites (the sources may list a subunit or partner of the modifying enzyme):
1. SDC3: Tyr409 [HPRD, KEA, phosphoELM; PMID 9388509]; Tyr419 [HPRD, KEA, phosphoELM; PMID 9388509]; Tyr431 [HPRD, KEA, phosphoELM; PMID 9388509]